Hydroxyl Radical
Rattus norvegicus, Comparative Toxicogenomics Database, MeSH D017665

Interactions in context:
- [[[Superoxides results in decreased activity of ACO2 protein] which results in increased abundance of Iron] which co-treated with Hydrogen Peroxide] results in increased chemical synthesis of Hydroxyl Radical (PMID 16162655)
- IAPP protein promotes the reaction [[Copper co-treated with Ascorbic Acid] results in increased abundance of Hydroxyl Radical] (PMID 23793354)
- Active Hexose Correlated Compound inhibits the reaction [[ferric nitrilotriacetate results in increased abundance of Hydroxyl Radical] which results in increased activity of ODC1 protein] (PMID 14623030)
- [ferric nitrilotriacetate results in increased abundance of Hydroxyl Radical] which results in increased activity of ODC1 protein (PMID 14623030)

Effects on cell and tissue processes:
- [melamine results in increased detection of oxidative stress] which results in increased abundance of Hydroxyl Radical, in Hippocampus (PMID 33243008)
- Active Hexose Correlated Compound inhibits the reaction [[ferric nitrilotriacetate results in increased abundance of Hydroxyl Radical] which results in increased membrane lipid catabolic process], in Serum (PMID 14623030)
- [ferric nitrilotriacetate results in increased abundance of Hydroxyl Radical] which results in increased membrane lipid catabolic process, in Serum (PMID 14623030)
- [Potassium Dichromate results in increased positive regulation of reactive oxygen species biosynthetic process] which results in increased abundance of Hydroxyl Radical, in Sertoli Cells (PMID 28192182)
- [Hydrogen Peroxide affects reactive oxygen species metabolic process] which results in increased abundance of Hydroxyl Radical, in Kidney, Cell Line (PMID 34896196)
- [Patulin affects reactive oxygen species metabolic process] which results in increased abundance of Hydroxyl Radical, in Kidney, Cell Line (PMID 34896196)
